Caption: Synthesis of lipid I.
Paper: Synthesis of Substrates and Biochemical Probes for Study of the Peptidoglycan Biosynthetic Pathway. Radha S. Narayan, et al. European J Org Chem. ;2007(9):1399-1414. PMC2597805, S6
Pathway figure: Synthesis of lipid I
